# HTR1A
Organism: Homo sapiens

Complexes listed under this subunit:
1. HTR1A homodimer complex: HTR1A [CORUM; PMID 11854302]
2. HTR1A-EDG3 complex: HTR1A, S1PR3 [CORUM, Compleat; PMID 11854302]
3. HTR1A-HTR1D complex: HTR1A, HTR1D [CORUM, Compleat; PMID 11854302]
4. HTR1A-GPR26 complex: HTR1A, GPR26 [CORUM, Compleat; PMID 11854302]
5. HTR1A-S1PR1 complex: HTR1A, S1PR1 [CORUM, Compleat; PMID 11854302]